MYO3A: pathway-derived functional interactions
Reactome functional interaction network. Organism: Homo sapiens.

MYO3A is acted on by [activation] OTOG, OTOGL, STRC.
MYO3A is functionally linked, without direction, to [same complex] CAPZA1, CAPZA2, CAPZB, CASK, CDH23, CIB2, CLIC5, EPB41L1, EPB41L3, EPS8, EPS8L2, ESPN, ESPNL, EZR, FSCN2, GRXCR1, GRXCR2, GSN, LHFPL5, MPP1, MSN, MYH9, MYO15A, MYO1C, MYO3B, MYO7A, PCDH15, PJVK, PLS1, RDX, RIPOR2, SPTAN1, SPTBN1, TMC1, TMC2, TMIE, TPRN, TRIOBP, TWF1, TWF2, USH1C, USH1G, WHRN, XIRP2.